Organism: Staphylococcus epidermidis (strain ATCC 12228 / FDA PCI 1200)

Member: D-alanine--D-alanine ligase, gene ddl (SE_1681), UniProt Q8CRP5, EC 6.3.2.4
  2 D-alanine + ATP = D-alanyl-D-alanine + ADP + phosphate + H(+) [RHEA:11224]
  Cofactors: Mg(2+), Mn(2+)
  Location: Cytoplasm
  Function: Cell wall formation.
  Evidence for the pathway: by sequence model
Member: Monofunctional glycosyltransferase, gene mgt (SE_1559), UniProt Q8CNQ3, EC 2.4.99.28
  [GlcNAc-(1->4)-Mur2Ac(oyl-L-Ala-gamma-D-Glu-L-Lys-D-Ala-D-Ala)](n)-di-trans,octa-cis-undecaprenyl diphosphate + beta-D-GlcNAc-(1->4)-Mur2Ac(oyl-L-Ala-gamma-D-Glu-L-Lys-D-Ala-D-Ala)-di-trans,octa-cis-undecaprenyl diphosphate = [GlcNAc-(1->4)-Mur2Ac(oyl-L-Ala-gamma-D-Glu-L-Lys-D-Ala-D-Ala)](n+1)-di-trans,octa-cis-undecaprenyl diphosphate + di-trans,octa-cis-undecaprenyl diphosphate + H(+) [RHEA:23708]
  Location: Cell membrane; Single-pass membrane protein
  Function: Peptidoglycan polymerase that catalyzes glycan chain elongation using lipid-linked disaccharide-pentapeptide as the substrate.
  Evidence for the pathway: by sequence model
Member: Phospho-N-acetylmuramoyl-pentapeptide-transferase, gene mraY (SE_0857), UniProt Q8CPK7, EC 2.7.8.13
  UDP-N-acetyl-alpha-D-muramoyl-L-alanyl-gamma-D-glutamyl-L-lysyl-D-alanyl-D-alanine + di-trans,octa-cis-undecaprenyl phosphate = Mur2Ac(oyl-L-Ala-gamma-D-Glu-L-Lys-D-Ala-D-Ala)-di-trans,octa-cis-undecaprenyl diphosphate + UMP [RHEA:21920]
  Cofactors: Mg(2+)
  Location: Cell membrane; Multi-pass membrane protein
  Function: Catalyzes the initial step of the lipid cycle reactions in the biosynthesis of the cell wall peptidoglycan: transfers peptidoglycan precursor phospho-MurNAc-pentapeptide from UDP-MurNAc-pentapeptide onto the lipid carrier undecaprenyl phosphate, yielding undecaprenyl-pyrophosphoryl-MurNAc-pentapeptide, known as lipid I.
  Evidence for the pathway: by sequence model
Member: UDP-N-acetylglucosamine 1-carboxyvinyltransferase 1, gene murA1 (SE_1698), UniProt Q8CRN6, EC 2.5.1.7
  phosphoenolpyruvate + UDP-N-acetyl-alpha-D-glucosamine = UDP-N-acetyl-3-O-(1-carboxyvinyl)-alpha-D-glucosamine + phosphate [RHEA:18681]
  Location: Cytoplasm
  Function: Cell wall formation. Adds enolpyruvyl to UDP-N-acetylglucosamine.
  Evidence for the pathway: by sequence model
Member: UDP-N-acetylglucosamine 1-carboxyvinyltransferase 2, gene murA2 (SE_1722), UniProt Q8CRM7, EC 2.5.1.7
  phosphoenolpyruvate + UDP-N-acetyl-alpha-D-glucosamine = UDP-N-acetyl-3-O-(1-carboxyvinyl)-alpha-D-glucosamine + phosphate [RHEA:18681]
  Location: Cytoplasm
  Evidence for the pathway: by sequence model
Member: UDP-N-acetylenolpyruvoylglucosamine reductase, gene murB (SE_0520), UniProt Q8CPZ7, EC 1.3.1.98
  UDP-N-acetyl-alpha-D-muramate + NADP(+) = UDP-N-acetyl-3-O-(1-carboxyvinyl)-alpha-D-glucosamine + NADPH + H(+) [RHEA:12248]
  Cofactors: FAD
  Location: Cytoplasm
  Function: Cell wall formation.
  Evidence for the pathway: by sequence model
Member: UDP-N-acetylmuramate--L-alanine ligase, gene murC (SE_1413), UniProt Q8CS47, EC 6.3.2.8
  UDP-N-acetyl-alpha-D-muramate + L-alanine + ATP = UDP-N-acetyl-alpha-D-muramoyl-L-alanine + ADP + phosphate + H(+) [RHEA:23372]
  Location: Cytoplasm
  Function: Cell wall formation.
  Evidence for the pathway: by sequence model
Member: UDP-N-acetylmuramoylalanine--D-glutamate ligase, gene murD (SE_0858), UniProt Q8CSX6, EC 6.3.2.9
  UDP-N-acetyl-alpha-D-muramoyl-L-alanine + D-glutamate + ATP = UDP-N-acetyl-alpha-D-muramoyl-L-alanyl-D-glutamate + ADP + phosphate + H(+) [RHEA:16429]
  Location: Cytoplasm
  Function: Cell wall formation. Catalyzes the addition of glutamate to the nucleotide precursor UDP-N-acetylmuramoyl-L-alanine (UMA).
  Evidence for the pathway: by sequence model
Member: UDP-N-acetylmuramoyl-L-alanyl-D-glutamate--L-lysine ligase, gene murE (SE_0718), UniProt Q8CPR2, EC 6.3.2.7
  UDP-N-acetyl-alpha-D-muramoyl-L-alanyl-D-glutamate + L-lysine + ATP = UDP-N-acetyl-alpha-D-muramoyl-L-alanyl-gamma-D-glutamyl-L-lysine + ADP + phosphate + H(+) [RHEA:17969]
  Location: Cytoplasm
  Evidence for the pathway: by sequence model
Member: UDP-N-acetylglucosamine--N-acetylmuramyl-(pentapeptide) pyrophosphoryl-undecaprenol N-acetylglucosamine transferase, gene murG (SE_1110), UniProt Q8CMM3, EC 2.4.1.227
  Mur2Ac(oyl-L-Ala-gamma-D-Glu-L-Lys-D-Ala-D-Ala)-di-trans,octa-cis-undecaprenyl diphosphate + UDP-N-acetyl-alpha-D-glucosamine = beta-D-GlcNAc-(1->4)-Mur2Ac(oyl-L-Ala-gamma-D-Glu-L-Lys-D-Ala-D-Ala)-di-trans,octa-cis-undecaprenyl diphosphate + UDP + H(+) [RHEA:23192]
  Location: Cell membrane; Peripheral membrane protein; Cytoplasmic side
  Evidence for the pathway: by sequence model
Member: Glutamate racemase, gene murI (SE_0843), UniProt Q8CPL0, EC 5.1.1.3
  L-glutamate = D-glutamate [RHEA:12813]
  Evidence for the pathway: by sequence model
Member: Peptidoglycan editing factor PgeF, gene pgeF (SE_0862), UniProt Q8CSX5, EC 3.5.-.-
  Cofactors: Cu(2+), Zn(2+)
  Location: Cytoplasm
  Function: Proofreading amidase that contributes to the maintenance of cell wall composition and integrity (By similarity). It prevents the mis-incorporation of both L-serine and glycine containing precursors into the peptidoglycan (PG) sacculi (By similarity). Acts by hydrolyzing UDP-N-acetylmuramoyl-L-serine (UDP-MurNAc-L-Ser) to release L-serine and UDP-N-acetylmuramoyl-glycine (UDP-MurNAc-Gly) to release glycine, thereby preventing the mis-incorporation of these amino acids into the PG and ensuring that only the correct PG precursor, UDP-MurNAc-L-Ala, is incorporated (By similarity).
  Evidence for the pathway: by similarity

Pathway: peptidoglycan biosynthesis (cell wall biogenesis) in Staphylococcus epidermidis (strain ATCC 12228 / FDA PCI 1200).
